Pathway figure: From lipid function to dysfunction: Very long-chain fatty acids as emerging regulators of neuroinflammatory pathways
Paper: From lipid function to dysfunction: Very long-chain fatty acids as emerging regulators of neuroinflammatory pathways. Ranjan Kumar Sahu, et al. iScience. 2026 Feb 20;29(2). PMC12907123, F3
Possible Drosophila melanogaster genes, matched automatically to the figure's text: imd, ind, ad, amx, Psn, pd, TBPH, als, caz, Abcd1, ACOX1, syndrome
Possible Homo sapiens genes, matched automatically to the figure's text: PINK1, ABCD1, ACOX1

Caption: Features enabling Drosophila to model neurological disease linked to lipid metabolismThe schematic highlights key attributes of the fly model: (1) favorable life-history traits enabling rapid, large-scale experimentation; (2) extensive genetic tools for precise perturbation of lipid-metabolism and neuronal genes; (3) conservation of major signaling pathways relevant to lipid homeostasis and neurodegeneration; (4) robust platforms for modeling human disease genes and mutations; (5) suitability for high-throughput in vivo drug screening; and (6) quantitative behavioral assays that provide functional readouts of neurological impairment and rescue. This figure was created with the help of BioRender
